Pathway figure: Convergent inflammatory signaling through NFKB potentiates BRD4-dependent transcription of VI mediators, a result suppressed by apabetalone
Paper: Apabetalone (RVX-208) reduces vascular inflammation in vitro and in CVD patients by a BET-dependent epigenetic mechanism. Laura M. Tsujikawa, et al. Clin Epigenetics. 2019;11:102. PMC6626370, Fig. 2
Automatic matches of the figure's words to Homo sapiens gene names (unchecked): HMGB1, TRADD, BRD4, CCR2

Caption: Convergent inflammatory signaling through NF-κB potentiates BRD4-dependent transcription of VI mediators, a result suppressed by apabetalone. a MCP-1, LPS, IL-1β, and TNFα all signal through NF-κB. The stimulants MCP-1, LPS, IL-1β, and TNFα activate their cognate receptors CCR2, TLR, IL-1R, and TNFR respectively. The receptors translate the signal through AKT, MYD88 and TRADD, phosphorylating NF-κB (yellow “p” circles) and releasing RelA-p50 subunits from IκBα. RelA translocates to the nucleus where it binds to consensus DNA binding sequences and is acetylated at K310 by p300 (black “a” circles). BRD4 recognizes and binds to these acetylation marks, recruiting pTEFb to activate RNA Pol II to drive inflammatory gene expression (cytokines, chemokines, and adhesion molecules). b Apabetalone (green 7-point star) competitively inhibits BRD4 BD2 interactions with acetylated lysine marks on RelA. This prevents pTEFb recruitment and Pol II activation, inhibiting the transcription of VI mediators and components of the NF-κB pathway. Green boxes and red arrows indicate genes in the illustration whose expression is reduced by apabetalone
